Source: MetaCyc pathway diagram

Processes:
1. O2 + 3-sulfanylpropanoate => 3-sulfinopropionate + H+
   catalysed by: Mdo; Cdo
2. 3-sulfinopropionate + coenzyme A + ATP => 3-sulfinopropanoyl-CoA + ADP + phosphate
   catalysed by: succinyl-CoA synthetase (SucD, SucC)
3. H2O + 3-sulfinopropanoyl-CoA => sulfite + H+ + propanoyl-CoA
   catalysed by: Acd
4. 3,3'-disulfanediyldipropannoate + NADH + H+ => NAD+ + 2 3-sulfanylpropanoate
   catalysed by: LpdA

Pathway name: 3,3'-disulfanediyldipropannoate degradation

Identifier: PWY-7462
